dTDP-L-4-oxovancosamine + NADPH + H+ <=> dTDP-L-epivancosamine + NADP+
KEGG reaction R06629

Equation:
dTDP-L-4-oxovancosamine + NADPH + H+ <=> dTDP-L-epivancosamine + NADP+

Compounds:
NADPH (C00005, C21H30N7O17P3)
NADP+ (C00006, C21H29N7O17P3)
H+ (C00080, H)
dTDP-L-4-oxovancosamine (C12320, C17H27N3O13P2)
dTDP-L-epivancosamine (C12321, C17H29N3O13P2)

Substrate-product pairs:
NADPH / NADP+ (RC00001)
dTDP-L-4-oxovancosamine / dTDP-L-epivancosamine (RC00261)

Pathways:
Biosynthesis of vancomycin group antibiotics (map01055)
Metabolic pathways (map01100)
Biosynthesis of secondary metabolites (map01110)
Biosynthesis of nucleotide sugars (map01250)

Orthologs:
reductase EvaE (evaE, K16439)

Comment:
reductase,EvaE
